Ligand: Q9Z1R9
Organism: Mus musculus

Receptors in cell-cell communication lists:
- F2r (Proteinase-activated receptor 1): listed by OmniPath ligrecextra; stimulation
- F2rl1 (Proteinase-activated receptor 2): listed by OmniPath ligrecextra; stimulation; PMID 10978167
- F2rl2 (Proteinase-activated receptor 3): listed by OmniPath ligrecextra; stimulation
- F2rl3 (Proteinase-activated receptor 4): listed by OmniPath ligrecextra; stimulation
- G3XA13: listed by OmniPath ligrecextra; stimulation